L-methionyl-(S)-S-oxide-[protein] (cpd42270) in ModelSEED biochemistry

Formed in:
- H2O + trdox + L-methionyl-[protein] <=> thioredoxin-dithiol + L-methionyl-(S)-S-oxide-[protein] (rxn48890)
- H2O + a_quinone + L-methionyl-[protein] <=> a quinol + L-methionyl-(S)-S-oxide-[protein] (rxn53117)